DNA N6-methyl adenine demethylase
KEGG ortholog K10766
Symbol: ALKBH4
EC: 1.14.11.51

Functional classification:
- KEGG Orthology (KO) > Not Included in Pathway or Brite > Unclassified: metabolism > Enzymes with EC numbers
- Enzymes > 1. Oxidoreductases > 1.14  Acting on paired donors, with incorporation or reduction of molecular oxygen > 1.14.11  With 2-oxoglutarate as one donor, and incorporation of one atom of oxygen into each donor > 1.14.11.51  DNA N6-methyladenine demethylase

Genes in model organisms:
- Homo sapiens (human): ALKBH4
- Mus musculus (house mouse): Alkbh4
- Drosophila melanogaster (fruit fly): CG4036
- Caenorhabditis elegans (nematode): nmad-1
- Rattus norvegicus (rat): Alkbh4
- Danio rerio (zebrafish): alkbh4

References:
- Bjornstad LG et al. Human ALKBH4 interacts with proteins associated with transcription. PLoS One 7:e49045 (2012) doi:10.1371/journal.pone.0049045
- Li MM et al. ALKBH4-dependent demethylation of actin regulates actomyosin dynamics. Nat Commun 4:1832 (2013) doi:10.1038/ncomms2863
- Kweon SM et al. An Adversarial DNA N(6)-Methyladenine-Sensor Network Preserves Polycomb Silencing. Mol Cell 74:1138-1147.e6 (2019) doi:10.1016/j.molcel.2019.03.018
